MNXR184887: reaction in the MetaNetX namespace

Reaction: 3-Prime-Phosphate-Terminated-DNAs (MNXM1091448) + H(+) (MNXM1) + ATP (MNXM3) = diphosphate (MNXM11) + DNA-with-3-prime-pp-5-prime-A-cap (MNXM744396)
Mass and charge balanced.
Compounds:
- 3-Prime-Phosphate-Terminated-DNAs (MNXM1091448; seedM:cpd36898), C5H7O9P2*2, charge -3, SMILES [*]OP(=O)([O-])OC[C@H]1O[C@@H]([*])C[C@@H]1OP(=O)([O-])[O-]
- H(+) (MNXM1; mnx:PROTON), H, charge 1, SMILES [H+]
- ATP (MNXM3; chebi:30616), C10H12N5O13P3, charge -4, SMILES NC1=NC=NC2=C1N=CN2[C@@H]1O[C@H](COP(=O)([O-])OP(=O)([O-])OP(=O)([O-])[O-])[C@@H](O)[C@H]1O
- diphosphate (MNXM11; chebi:33019), HO7P2, charge -3, SMILES [H]OP(=O)([O-])OP(=O)([O-])[O-]
- DNA-with-3-prime-pp-5-prime-A-cap (MNXM744396; seedM:cpd37267), C15H19N5O15P3*2, charge -3, SMILES [*]OP(=O)([O-])OC[C@H]1O[C@@H]([*])C[C@@H]1OP(=O)([O-])OP(=O)([O-])OC[C@H]1O[C@@H](N2C=NC3=C(N)N=CN=C32)[C@H](O)[C@@H]1O
EC numbers: 6.5.1.M2

The same reaction in each source database:
- ModelSEED rxn42963: ATP + 3-Prime-Phosphate-Terminated-DNAs = PPi + DNA-with-3-prime-pp-5-prime-A-cap
